Pathway figure: Xuefu Zhuyu decoction, a traditional Chinese medicine, provides neuroprotection in a rat model of traumatic brain injury via an anti-inflammatory pathway
Paper: Xuefu Zhuyu decoction, a traditional Chinese medicine, provides neuroprotection in a rat model of traumatic brain injury via an anti-inflammatory pathway. Zhihua Xing, et al. Sci Rep. 2016;6:20040. PMC4730240, F8

Caption: Following TBI, the mechanical injury-stimulated cell membrane releases arachidonic acid (AA), which is metabolized into prostaglandin E2 (PGE2) and prostacyclin (PGI2) by cyclooxygenase-2 (COX-2) and into leukotrienes (LTB4) by 5-lipoxygenase (5-LO). The three inflammatory mediators initiate acute inflammation, including changes in blood flow, increased capillary permeability and inflammatory cell recruitment in the brain injury ambitus zone, including polymorphonuclear leukocytes (i.e., neutrophils) and monocytes. Excess prostaglandins and leukotrienes contribute to chronic inflammation. The neutrophils are activated to further release chemotactic factors, devour necrotic tissue and sterilize bacteria. The influx of monocytes and resident microglial cells develop into macrophages, which secrete pro-inflammatory factors (e.g., TNF-α and IL-1β) and consume foreign bodies, necrotic tissue or apoptotic cells (e.g., efferocytosis). XFZY significantly suppressed the increased levels of blood AA, TNF-α and IL-1β in brain tissue, indicating that XFZY possesses anti-inflammatory effects. To target the PI3K-AKT-mTOR signaling pathway, XFZY significantly reversed the elevated phosphorylation of AKT/mTOR in brain tissue post-TBI, as well as the downstream p70S6K, resulting in a reduced translation ratio of inflammatory factors and exerting anti-inflammatory effects.
